TNF (tumor necrosis factor)
Signalling relations curated in SPIKE. Organism: Homo sapiens.

- Member of: TNFR1-TNF ALPHA (complex); TNFR1 (complex); TNF-alpha induced complex I (complex)
- Upstream: ZFP36 inhibits (-) TNF by mrna stability [Ronkina 2010, PMID 20599781]
- Upstream: CREB1 activates (+) TNF by transcription regulation [Wen 2010, PMID 21084670]
- Upstream: NFkB activates (+) TNF by transcription regulation. Drouet 1991: in human premonocytic cell line Zuckerman 1991: in primary macrophagesTrede 1995: in murine macrophages [Trede 1995, PMID 7608567] [Drouet 1991, PMID 1715367] [Zuckerman 1991, PMID 1916897]
- Upstream: AP-1_I activates (+) TNF by transcription regulation. monocytes [Diaz 2000, PMID 10954918] [Fu 2002, PMID 11991968]
- Upstream: CO inhibits (-) TNF [Bilban 2008, PMID 18034222]
- Upstream: NFkB inhibits (-) TNF by transcription regulation [baer m 1998, PMID 9742085]
- Downstream: TNF activates (+) PSIP1 by transcription regulation [Takamura 2006, PMID 16403949]
- Downstream: TNF activates (+) TNFRSF1B by physical interaction [Eissner 2004, PMID 15450251]
- Downstream: TNF activates (+) TNFRSF1A by physical interaction [Rath 1999, PMID 10634209] [Haake 2009, PMID 19442713] [Schall 1990, PMID 2158863]
- Interacts with: RIPK1 (Y2H) [PMID 17145710]; TRADD (Y2H) [PMID 17145710]; BIRC2 (Y2H) [PMID 17145710]; TNFRSF1B (Y2H) [PMID 14743216, 17145710]; TNFRSF1A (Y2H) [PMID 2848815, 10634209, 14743216, 17145710]; TRAF2 (Y2H) [PMID 17145710]